Insight into the Structure, Functions, and Dynamics of the Leptospira Outer Membrane Proteins with the Pathogenicity
Insight into the Structure, Functions, and Dynamics of the Leptospira Outer Membrane Proteins with the Pathogenicity. Shen-Hsing Hsu, et al. Membranes (Basel). 2022 Mar;12(3):300. PMC8951592, F3

Crosstalk between E-cadherin/β-catenin and NF-κB signaling pathways under Leptospira LRR20 treatment. rLRR20 protein interacts with E-cadherin through several vital residues and consequently activates β-catenin. The nuclear translocation of activated β-catenin promotes the expression of its target genes, including MMP7. Subsequently, MMP7 is secreted to the extracellular region. The expression and secretion of MMP7 promote the degradation of E-cadherin on the cell surface and downregulate the cell surface levels of E-cadherin. Meanwhile, the degradation of E-cadherin on the cell surface induces the activation of the NF-κB:p65 signal transduction pathway, which subsequently promotes the expression of downstream target gene NGAL.
